suppressor of hydroxyurea sensitivity protein 1
KEGG ortholog K29177
Symbol: SHU1

[Pathways]
Homologous recombination (map03440)
